Pathway: protein lipoylation via endogenous pathway
Organism: Chlorobium limicola (strain DSM 245 / NBRC 103803 / 6330)

Class: Protein modification

Sub-pathway: protein N(6)-(lipoyl)lysine from octanoyl-[acyl-carrier-protein]
Step 2 of 2: Lipoyl synthase, gene lipA (Clim_1213), UniProt B3ECK5, EC 2.8.1.8
  [[Fe-S] cluster scaffold protein carrying a second [4Fe-4S](2+) cluster] + N(6)-octanoyl-L-lysyl-[protein] + 2 oxidized [2Fe-2S]-[ferredoxin] + 2 S-adenosyl-L-methionine + 4 H(+) = [[Fe-S] cluster scaffold protein] + N(6)-[(R)-dihydrolipoyl]-L-lysyl-[protein] + 4 Fe(3+) + 2 hydrogen sulfide + 2 5'-deoxyadenosine + 2 L-methionine + 2 reduced [2Fe-2S]-[ferredoxin] [RHEA:16585]
  Cofactors: [4Fe-4S] cluster
  Location: Cytoplasm
  Function: Catalyzes the radical-mediated insertion of two sulfur atoms into the C-6 and C-8 positions of the octanoyl moiety bound to the lipoyl domains of lipoate-dependent enzymes, thereby converting the octanoylated domains into lipoylated derivatives.
  Evidence for the pathway: by sequence model
